OIP5 (Opa interacting protein 5)
Signalling relations curated in SPIKE. Organism: Homo sapiens.

- Interacts with: RAF1 (Y2H) [PMID 17145710]; BRAF (Y2H) [PMID 17145710]